EC 4.2.3.B29: (Z)-biformene synthase (BRENDA)
Reaction: (-)-ent-copalyl diphosphate = (Z)-biformene + diphosphate
Class: Lyases > Carbon-oxygen lyases > Acting on phosphates
Synonyms: Cyc2, diterpene cyclase-2

Protein in Kitasatospora griseola: cyc2 (Q9AJE3) [Nakano 2010]
Substrates and products in Kitasatospora griseola: (-)-ent-copalyl diphosphate -> (Z)-biformene + diphosphate (product: yield about 60%, no formation of (E)-biformene) [Nakano 2010]
Metals and ions in Kitasatospora griseola: Mg2+ (presence is essential for enzymic activity) [Nakano 2010]
pH optimum in Kitasatospora griseola: 6.8 [Nakano 2010]; 7.5 (assay at) [Nakano 2010]
pH range in Kitasatospora griseola: 6.8-7.5 [Nakano 2010]
Temperature optimum in Kitasatospora griseola: 30 °C (assay at) [Nakano 2010]; 50 °C [Nakano 2010]
Names used in Kitasatospora griseola: Cyc2 (ambiguous) [Nakano 2010]; diterpene cyclase-2 (ambiguous) [Nakano 2010]

References:
[Nakano 2010] Nakano, C.; Hoshino, T.; Sato, T.; Toyomasu, T.; Dairi, T.; Sassa, T. Substrate specificity of the CYC2 enzyme from Kitasatospora griseola: production of sclarene, biformene and novel bicyclic diterpenes by the enzymatic reactions of labdane- and halimane-type diterpene diphosphates (2010), Tetrahedron Lett., 51, 125-128.